Pathway figure: Receptor Tyrosine Kinases Activate Canonical WNT/Beta-Catenin Signaling via MAP Kinase/LRP6 Pathway and Direct Beta-Catenin Phosphorylation
Paper: Receptor Tyrosine Kinases Activate Canonical WNT/β-Catenin Signaling via MAP Kinase/LRP6 Pathway and Direct β-Catenin Phosphorylation. Pavel Krejci, et al. PLoS One. 2012;7(4):e35826. PMC3338780, F8
Candidate Homo sapiens genes, from OCR of the figure and alias matching: AXIN1, APC, LRP6, CTNNB1

Caption: In the basal cell state, cytoplasmic β-catenin levels are low due to rapid turnover mediated by the destruction complex (AXIN1, APC, CK1 and GSK3), where CK1 and GSK3-mediated phosphorylation targets β-catenin for degradation. WNT binds to its cell surface receptors FRIZZLED and LRP6, inducing the clustering of WNT/FRIZZLED/LRP6 into the multimeric complexes called signalosomes. In signalosomes, LRP6 becomes phosphorylated at PPPS/TP motifs, which allows for AXIN1 and GSK3 binding. Signalosomes also facilitate the amplification of the WNT signal, where initially phosphorylated LRP6 molecules serve as high affinity docking sites for GSK3 that, in turn, phosphorylates additional LRP6 molecules to create even more AXIN1/GSK3 binding sites. AXIN1/GSK3 sequestration by LRP6 leads to dissolution of the destruction complex, allowing for β-catenin stabilization, its nuclear translocation, and activation of gene transcription dependent on TCF/LEF transcription factors. WNT-induced LRP6 phosphorylation requires signalosome assembly and therefore can only involve the mature, transmembrane LRP6. This contrasts with the ERK-mediated LRP6 phosphorylation, since ERK, activated by RTKs, is a cytosolic kinase than can phosphorylate both the mature (transmembrane) LRP6 and immature (intracellular) LRP6 during its Golgi-based membrane transport (gray arrow). In the absence of a signalosome, ERK-phosphorylated LRP6 may recruit a limited amount of AXIN1/GSK3 that is not sufficient to fully stabilize β-catenin. In the presence of WNT, however, LRP6 molecules pre-phosphorylated by ERK integrate into the newly formed signalosomes and help to amplify the WNT signal by providing more initial binding sites for AXIN1/GSK3. In addition to the ERK/LRP6 pathway, RTKs also directly phosphorylate β-catenin at Tyr142, possibly liberating β-catenin from its association with the cell membrane, and allowing for its transcriptional activation.
